MNXR188283: Inositol-tetrakisphosphate 1-kinase

Reaction: 1D-myo-inositol 3,4,5,6-tetrakisphosphate (MNXM1101893) + ATP (MNXM3) = 1D-myo-inositol 1,3,4,5,6-pentakisphosphate (MNXM1104075) + H(+) (MNXM1) + ADP (MNXM40333)
Mass and charge balanced.
EC numbers: 2.7.1.134 (inositol-tetrakisphosphate 1-kinase); 2.7.4.21 (inositol-hexakisphosphate 5-kinase)

The same reaction in each source database:
- BiGG ITK1K (Inositol-tetrakisphosphate 1-kinase): ADP C10H12N5O10P2 + 1D myo Inositol 1 3 4 5 6 pentakisphosphate C6H7O21P5 = ATP C10H12N5O13P3 + H+ + 1D-myo-Inositol 3,4,5,6-tetrakisphosphate
- BiGG MI3456PK (Inositol-3,4,5,6-tetrakisphosphate 1-kinase): ADP C10H12N5O10P2 + H+ + 1D myo Inositol 1 3 4 5 6 pentakisphosphate C6H7O21P5 = ATP C10H12N5O13P3 + 1D-myo-Inositol 3,4,5,6-tetrakisphosphate
- KEGG R03479 (ATP:1D-myo-inositol-3,4,5,6-tetrakisphosphate 1-phosphotransferase): ATP + 1D-myo-Inositol 3,4,5,6-tetrakisphosphate <=> ADP + 1D-myo-Inositol 1,3,4,5,6-pentakisphosphate
- MetaCyc 2.7.1.134-RXN: D-myo-inositol (3,4,5,6)-tetrakisphosphate + ATP <=> H+ + D-myo-inositol 1,3,4,5,6-pentakisphosphate + ADP
- Rhea 12452: 1D-myo-inositol 3,4,5,6-tetrakisphosphate + ATP = 1D-myo-inositol 1,3,4,5,6-pentakisphosphate + ADP + H(+)
- SABIO-RK 3273: ATP + 1D-myo-Inositol 3,4,5,6-tetrakisphosphate = ADP + 1D-myo-Inositol 1,3,4,5,6-pentakisphosphate
- ModelSEED rxn02490 (ATP:1D-myo-inositol-3,4,5,6-tetrakisphosphate 1-phosphotransferase; 1D-myo-inositol-tetrakisphosphate 1-kinase; 1D-myo-inositol-trisphosphate 5-kinase; 1D-myo-inositol-trisphosphate 6-kinase; ATP:1D-myo-inositol-1,3,4-trisphosphate 5-phosphotransferase; ATP:1D-myo-inositol-1,3,4-trisphosphate 6-phosphotransferase; R03479; inositol-tetrakisphosphate 1-kinase; inositol-trisphosphate 5-kinase; inositol-trisphosphate 6-kinase): ATP + Inositol 3,4,5,6-tetrakisphosphate = ADP + H+ + Inositol 1,3,4,5,6-pentakisphosphate
- VMH MI3456PK: ATP + 1D-myo-inositol 3,4,5,6-tetrakisphosphate(8-) => h + ADP + myo-inositol 1,3,4,5,6-pentakisphosphate(10-)
